Protein complexes predicted from mass spectrometry experiments, hu.MAP 3.0, confidence level 6 of 6 (1 is the highest)
Organism: Homo sapiens
Each line gives the genes, then the name.

TXNDC5, NODAL -> Complex 14889.1
NCS1, C1orf115, Q9UBD0 -> Complex 14890.1
TIPRL, FASLG, CFAP52 -> Complex 14891.1
ZNF646, CDKN2A, ZNF408, MYNN, CRIM1 -> Complex 14892.1
EHHADH, KCTD11, KCTD6, ZFYVE1 -> Complex 14893.1
GSTP1, AHCY, C1orf50 -> Complex 14894.1
RFXAP, HCRTR2, TRAF3IP2, AIRE, CREG1, BCAR3, OR5F1, RASAL1, CTSH, PCP4, ARSF, BCAR1, HTRA3, NEDD9, BEX5, GDPD3, CCDC25, SH2D3C, SH2D3A, NT5C1A -> Complex 14895.1
TPD52L2, TPD52, GABPA, GABPB1, TPD52L1, TPD52L3 -> Complex 14896.1
RP2, PALM, YES1, RAP2B, CXADR, MIX23, SMPDL3B, GLIPR2, LIPT1 -> Complex 14897.1
IRGM, CAMKK1 -> Complex 14898.1
COX6B1, COX7A1, TMEM220, CASD1 -> Complex 14899.1
CPED1, TXNDC12, TAS2R41, TM2D2 -> Complex 14900.1
CD72, TRUB1, MTFMT -> Complex 14901.1
CEP290, CCP110, CEP104, KIF24 -> Complex 14902.1
BMPR2, C1orf162, RNF11 -> Complex 14903.1
RIOK3, SLC2A13 -> Complex 14904.1
WBP2, MCUR1, CCDC90B -> Complex 14905.1
AK1, ACAT1, SERPINB6, TALDO1, COL10A1, IFIH1 -> Complex 14906.1
ZBTB39, FAM86B1, SEPHS2, Q9NVL1 -> Complex 14907.1
CLIC2, CLIC6, CLIC5 -> Complex 14908.1
KIT, EPHA3, UGCG, MARCHF1, MOSPD1, EDAR, TMEM98 -> Complex 14909.1
ARL13A, NDUFAF7 -> Complex 14910.1
CD19, MINDY3 -> Complex 14911.1
AUH, UBE2Q1, ECHDC2, SLIRP, ZHX3 -> Complex 14912.1
IMPA2, MBD4, PM20D1, KCNJ15 -> Complex 14913.1
APEH, RFTN2, POMT1 -> Complex 14914.1
SPARC, CEBPB, ATF4, RASSF7 -> Complex 14915.1
MAPK3, MAPK1, RPS6KA3, PTPRR, RPS6KA2, RPS6KA1, PHKG1, IRGC, RFFL, ZDHHC11, CUEDC1 -> Complex 14916.1
ZBTB43, TECTA -> Complex 14917.1
E9PL57, SH2D1A, PAGE2, MDP1, TSLIG1 -> Complex 14918.1
CPXCR1, ZFYVE19, VTA1 -> Complex 14919.1
CTDSPL2, C1orf174, PDIK1L, STK35, EGLN3 -> Complex 14920.1
N4BP1, USP2, IL38 -> Complex 14921.1
KRT14, KRT16, KRT3, KRT6C, KRT76, KRT77, KRT78 -> Complex 14922.1
ZNG1F, TNS2, GAD1 -> Complex 14923.1
POTEF, CEP15, PROK2 -> Complex 14924.1
TRIM31, ADPRS, ZNF586 -> Complex 14925.1
RNF19B, LHFPL2, ARL17A, WDR11 -> Complex 14926.1
SAXO4, UBR1, SCML4, RASD1 -> Complex 14927.1
CYP20A1, BTNL3, RNF44 -> Complex 14928.1
